Reaction: NADP(+) (MNXM5) + a 3alpha-hydroxysteroid (MNXM734975) = a 3-oxosteroid (MNXM734939) + NADPH (MNXM738702)
Not balanced or not checked.
Compounds:
- NADP(+) (MNXM5; chebi:58349), C21H25N7O17P3, charge -3, SMILES NC(=O)C1=CC=C[N+]([C@@H]2O[C@H](COP(=O)([O-])OP(=O)([O-])OC[C@H]3O[C@@H](N4C=NC5=C4N=CN=C5N)[C@H](OP(=O)([O-])[O-])[C@@H]3O)[C@@H](O)[C@H]2O)=C1
- a 3alpha-hydroxysteroid (MNXM734975; chebi:36835), C19H31O*, charge 0, SMILES [*]C1CCC2C3CCC4C[C@H](O)CCC4(C)C3CCC12C
- a 3-oxosteroid (MNXM734939; chebi:47788), C19H29O*, charge 0, SMILES [*]C1CCC2C3CCC4CC(=O)CCC4(C)C3CCC12C
- NADPH (MNXM738702; chebi:57783), C21H26N7O17P3, charge -4, SMILES NC(=O)C1=CN([C@@H]2O[C@H](COP(=O)([O-])OP(=O)([O-])OC[C@H]3O[C@@H](N4C=NC5=C4N=CN=C5N)[C@H](OP(=O)([O-])[O-])[C@@H]3O)[C@@H](O)[C@H]2O)C=CC1

The same reaction in each source database:
- Rhea: a 3alpha-hydroxysteroid + NADP(+) = a 3-oxosteroid + NADPH + H(+)

Names: 3alpha-hydroxysteroid dehydrogenase (Re-specific); 3alpha-hydroxysteroid 3-dehydrogenase; 3alpha-hydroxysteroid 3-dehydrogenase (Si-specific)
EC numbers: 1.1.1.213 (3alpha-hydroxysteroid dehydrogenase (Re-specific)); 1.1.1.357 (3alpha-hydroxysteroid 3-dehydrogenase); 1.1.1.50 (3alpha-hydroxysteroid 3-dehydrogenase (Si-specific))
Source identifiers: Rhea 34783
MetaNetX MNXR167008
